Drug group: Amikacin
KEGG drug group DG00403

## Class
Antibacterial
DG01447  Aminoglycoside antibiotic

## Members
D02543  Amikacin (USP/INN)
D00865  Amikacin sulfate (JP19/USP)  <JP/US>

## Comment
ATC code: D06AX12 J01GB06 S01AA21
